Working model
The retromer complex safeguards against neural progenitor-derived tumorigenesis by regulating Notch receptor trafficking. Bo Li, et al. eLife. 2018;7:e38181. PMC6140715, F7

A graphic model depicting a safeguard mechanism whereby retromer ensures unidirectional Notch signaling (purple arrow) from neural progenitor (light blue) to neural stem cell (NSC; pink) by preventing cell-autonomous ectopic Notch signaling activation in neural progenitors. Retromer (purple) normally interacts with Notch (green) and retrieves the pool of hypoubiquitinated Notch evading the ESCRT (cyan)-lysosomal degradation pathway and sends it back to the cell surface (left panel). Upon retromer dysfunction, hypoubiquitinated Notch is accumulate in MVBs and aberrantly cleaved by γ-secretase (brown) in a ligand (light purple)-dependent manner, causing neural progenitor-originated tumorigenesis (right panel).

Possible Homo sapiens genes, matched automatically to the figure's text: NOTCH1, NOTCH2, NOTCH3, NOTCH4, DCDC2, PSMB6, YY1, DLL1, NUMB, NEXMIF
